TGS1: pathway-derived functional interactions
Reactome functional interaction network. Organism: Homo sapiens.

- TGS1 acts on [catalysis] DDX20, GEMIN2, GEMIN4, GEMIN5, GEMIN6, GEMIN7, GEMIN8, SMN1, SNRPB, SNRPD1, SNRPD2, SNRPD3, SNRPE, SNRPF, SNRPG.
- TGS1 acts on and is inhibited (-) by [activation, inhibition, shared input] HDAC3, NCOR1, NCOR2.
- TGS1 acts on and is inhibited (-) by [activation, inhibition] AHRR, GPS2, MTF1, NR1D1, NR1H2, NR1H3, NR1H4, RXRB.
- TGS1 is functionally linked, without direction, to [same complex, shared input] PPARA.
- TGS1 is functionally linked, without direction, to [same reaction] AHR, BMAL1, CCNC, CDK19, CDK8, CLOCK, CREBBP, EP300, ESRRA, FAM120B, HELZ2, MED1, MED10, MED11, MED12, MED13, MED13L, MED14, MED15, MED16, MED17, MED18, MED19, MED20, MED21, MED22, MED23, MED24, MED25, MED26, MED27, MED28, MED29, MED30, MED31, MED4, MED6, MED7, MED8, MED9, NCOA3, NFYA, NFYB, NFYC, NPAS2, NRF1, PPARG, PPARGC1A, PPARGC1B, RORA, SP1, SREBF1, SREBF2, THRAP3.
- TGS1 is functionally linked, without direction, to [shared input] FABP1, SIN3A, SIN3B.
- TGS1 is inhibited by (-) [inhibition, same complex, same reaction, shared input] RXRA.
- TGS1 is inhibited by (-) [inhibition, same complex, shared input] TBL1X, TBL1XR1.
- TGS1 is inhibited by (-) [inhibition, same reaction] NCOA1, NCOA2.
- TGS1 is inhibited by (-) [inhibition] ARNT, ARNT2.